Hoxc4 (MGI:MGI:96195)
GO-CAM causal activity model. Organism: Mus musculus.

Annotated activities:
- Hoxc4 acts causally upstream of or within skeletal system development (results in development of T5 vertebra) [PMID 8660891]
- Hoxc4 acts causally upstream of or within skeletal system development (results in development of T11 vertebra) [PMID 8660891]
- Hoxc4 acts causally upstream of or within skeletal system development (results in development of T6 vertebra) [PMID 8660891]
- Hoxc4 acts causally upstream of or within skeletal system development (results in development of T4 vertebra) [PMID 8660891]
- Hoxc4 acts causally upstream of or within skeletal system development (results in development of T3 vertebra) [PMID 8626021, PMID 8660891]
- Hoxc4 acts causally upstream of or within anterior/posterior pattern specification (occurs in cervical vertebra) [PMID 8626021]
- Hoxc4 acts causally upstream of or within skeletal system development (results in development of T9 vertebra) [PMID 8660891]
- Hoxc4 acts causally upstream of or within cartilage development (results in development of xiphoid cartilage) [PMID 8626021]
- Hoxc4 acts causally upstream of or within skeletal system development (results in development of T2 vertebra) [PMID 8660891]
- Hoxc4 acts causally upstream of or within skeletal system development (results in development of T8 vertebra) [PMID 8626021, PMID 8660891]
- Hoxc4 acts causally upstream of or within anterior/posterior pattern specification (occurs in thoracic vertebra) [PMID 8626021, PMID 8660891]
- Hoxc4 acts causally upstream of or within skeletal system development (results in development of T10 vertebra) [PMID 8660891]
- Hoxc4 acts causally upstream of or within skeletal system development (results in development of T7 vertebra) [PMID 8660891]
- Hoxc4 acts causally upstream of or within embryonic organ morphogenesis [PMID 8660891]
- Hoxc4 acts causally upstream of or within skeletal system development (results in development of C7 vertebra) [PMID 8626021]